# ENTPD1 mutation
KEGG variant 953v1, Homo sapiens
Type: Loss of function
Gene: ENTPD1  ectonucleoside triphosphate diphosphohydrolase 1 isoform 1

Variations
* mutations; OmimVar: 601752

Networks
* Neuroactive ligand signaling (nt06544)

Diseases
* Hereditary spastic paraplegia (H00266)

References
* Calame DG et al. Biallelic Variants in the Ectonucleotidase ENTPD1 Cause a Complex Neurodevelopmental Disorder with Intellectual Disability, Distinct White Matter  Abnormalities, and Spastic Paraplegia. Ann Neurol 92:304-321 (2022) doi:10.1002/ana.26381
